MNXR174312: protein-glucosylgalactosylhydroxylysine glucosidase

Reaction: beta-D-glucose (MNXM1364060) + Protein-b-D-galactosyl-L-hydroxylysines (MNXM680845) = Protein-a-D-glucosyl-1-2-b-D-galactosyls (MNXM680843) + H2O (WATER)
Not balanced or not checked.
Compounds:
- beta-D-glucose (MNXM1364060; chebi:15903), C6H12O6, charge 0, SMILES OC[C@H]1O[C@@H](O)[C@H](O)[C@@H](O)[C@@H]1O
- Protein-b-D-galactosyl-L-hydroxylysines (MNXM680845; seedM:cpd27962)
- Protein-a-D-glucosyl-1-2-b-D-galactosyls (MNXM680843; seedM:cpd27961)
- H2O (WATER; mnx:WATER), H2O, charge 0, SMILES [H]O[H]
EC numbers: 3.2.1.107 (protein-glucosylgalactosylhydroxylysine glucosidase)

The same reaction in each source database:
- ModelSEED rxn17897 (protein-glucosylgalactosylhydroxylysine glucosidase; 2-O-alpha-D-glucopyranosyl-5-O-alpha-D-galactopyranosylhydroxy-L-lysine glucohydrolase; 3.2.1.107-RXN.c; protein-alpha-D-glucosyl-(1->2)-beta-D-galactosyl-L-hydroxylysine glucohydrolase; protein-alpha-D-glucosyl-1,2-beta-D-galactosyl-L-hydroxylysine glucohydrolase): H2O + Protein-a-D-glucosyl-1-2-b-D-galactosyls = beta-D-Glucose + Protein-b-D-galactosyl-L-hydroxylysines
